2-haloacid dehalogenase
KEGG ortholog K01560
EC: 3.8.1.2

[Reactions catalysed]
- Chloroacetic acid + H2O <=> Glycolate + Hydrochloric acid (R05287)

[Pathways]
- Chlorocyclohexane and chlorobenzene degradation (map00361)
- Chloroalkane and chloroalkene degradation (map00625)
- Metabolic pathways (map01100)
- Microbial metabolism in diverse environments (map01120)

[Functional classification]
- Enzymes > 3. Hydrolases > 3.8  Acting on halide bonds > 3.8.1  In carbon-halide compounds > 3.8.1.2  (S)-2-haloacid dehalogenase

[Genes in model organisms]
- Bacillus subtilis subsp. subtilis 168: yfnB
- Pseudomonas aeruginosa PAO1: PA0810

[Cross-references]
- COG: COG1011
- GO: 0018784

[References]
- Nardi-Dei V et al. Comparative studies of genes encoding thermostable L-2-halo acid dehalogenase from Pseudomonas sp. strain YL, other dehalogenases, and two related hypothetical proteins from Escherichia coli. Appl Environ Microbiol 60:3375-80 (1994) PMID:7944368
- Kawasaki H et al. Lack of homology between two haloacetate dehalogenase genes encoded on a plasmid from Moraxella sp. strain B. J Gen Microbiol 138:1317-23 (1992) PMID:1512562
